hp26695 (BioModels MODEL2404260001): Tyrosine metabolism
Organism: an unnamed organism
1 reaction and 1 gene.
The model assigns no subsystems; reactions are grouped by the KEGG pathway of their KEGG reaction, so a group may be only a fragment of its pathway.

reaction | equation | compartment | EC | gene rule | PMID
TYRTA: Tyrosine transaminase | 2-Oxoglutarate + L-Tyrosine ⇌ 3-(4-Hydroxyphenyl)pyruvate + L-Glutamate | cytosol | 2.6.1.1, 2.6.1.5, 2.6.1.57, 2.6.1.9 | HP0672 | -